Pathway figure: Flux map of central carbon metabolism for free-living R
Paper: Lipogenesis and Redox Balance in Nitrogen-Fixing Pea Bacteroids. Jason J. Terpolilli, et al. J Bacteriol. 2016 Oct 15;198(20):2864-2875. PMC5038014, F1
Possible Homo sapiens genes, matched automatically to the figure's text: PPP1R15B, BTG3, PPP1R9B, PPP1R1B, PPP1R1C, PPP1R9A, PPP1R16B, PPP1R14C, AKR1B10, PPP1R11, PPP1R3B, PPP1R14A, CCL1, PPP1R16A, PPP1R3F, PPP1R8, PPP1R10, TYR, PPP1R12A, CIT, HAO1, PPP1R14D, MAL, SLTM, PAEP, PPP1R3A, PPP1R13B, PPP1R15A, PPP1R7, THRB, PPP1R14B, PPP1CC, PPP1R12B, PPP1R12C, PPP1CB, TYRP1, PPP1R1A, PPP1R2, PPP1R3D, CCL21, THRA, PPP1CA, PPP1R3C

Caption: Flux map of central carbon metabolism for free-living R. leguminosarum Rlv3841, grown on succinate and NH4Cl. Net fluxes are expressed on a molar basis relative to succinate uptake. The thickness of each arrow is proportional to the net flux with the exception that fluxes representing <1% of succinate uptake are indicated by broken arrows. Biosynthetic outputs are shown in solid boxes, and metabolites treated as a single pool in the model are shown in dashed boxes. Flux identifiers, defined in Table S2 in the supplemental material, are shown in italics. The precise values for the deduced fluxes are presented in Table S4 in the supplemental material. Standard abbreviations are used for amino acids and metabolic intermediates, and PPP data represent the reversible nonoxidative steps of the pentose phosphate pathway.
